Curated chemical-gene interactions, Comparative Toxicogenomics Database
Organism: organism not stated

Interactions in context:
- VNN1 results in increased chemical synthesis of the compound (PMID 15282320)

Compound: Cysteamine (MeSH D003543)
